Activation, AhR leads to Decrease, Very low-density lipoprotein export capacity
Key event relationship 509, AOP-Wiki
Upstream event: Activation, AhR
Downstream event: Decrease, Very low-density lipoprotein export capacity

Part of:
- AhR activation leading to hepatic steatosis (AOP 57)